lathyrine biosynthesis (MetaCyc pathway; reactions matched in BKMS-react)

1. uracil = 2-hydroxy-4-carboxypyrimidine
   enzyme: no enzyme assigned
   note: This reaction is unbalanced. |CITS: [brown96]|; natural substrates
   ids: MetaCyc RXN-5
2. H+ + 2-amino-4-carboxypyrimidine + L-serine = lathyrine + CO2 + H2O
   enzyme: no enzyme assigned
   note: natural substrates
   ids: MetaCyc RXN-7
3. 2-hydroxy-4-carboxypyrimidine = 2-amino-4-carboxypyrimidine
   enzyme: no enzyme assigned
   note: The reaction is unbalanced.; natural substrates
   ids: MetaCyc RXN-6
Gene names in square brackets are Swiss-Prot proteins with that EC number.